MNXR178922: TRANS-RXNAVI-26524.ce.brachyexp.D-TALOSE_D-TALOSE

Reaction: PMF (MNXM01) [side 1] + alpha-D-talopyranose (MNXM57097) [side 1] = PMF (MNXM01) [side 2] + alpha-D-talopyranose (MNXM57097) [side 2]
Mass and charge balanced. Transport between compartments.

The same reaction in each source database:
- ModelSEED rxn29636 (TRANS-RXNAVI-26524.ce.brachyexp.D-TALOSE_D-TALOSE): H+ [outside] + alpha-D-talose [outside] = H+ [inside] + alpha-D-talose [inside]
